SLFN5
Organism: Homo sapiens
Identifier: Q08AF3
Protein name: Schlafen family member 5

Regulation collected from pathway and interaction resources:
AR (Androgen receptor) regulates transcription of SLFN5 [HTRIdb; PMID 20610535]
FOXP3 (Forkhead box protein P3) regulates transcription of SLFN5 [HTRIdb; PMID 20554955]

Intercellular roles and location: intracellular